Automatic matches of the figure's words to Homo sapiens gene names (unchecked): REL, LAT, AN, RET

Caption: Vascular smooth muscle contraction pathway. Genes belonging to the vascular smooth muscle contraction pathway were significantly overrepresented and upregulated in normal tissue (15/36 genes, p < 0.0001). None of the genes of the smooth muscle cell membrane (according to KEGG pathways) were overexpressed in SQ, SCLC, and mesothelioma. Red indicates significantly overexpression, dark green significant downregulation, and light green no differential expression. COID, carcinoids; AD, adenocarcinoma; SCLC, small- cell lung cancer; SQ, squamous cell lung cancer; MESO, mesothelioma.
Paper: Hidden Treasures in “Ancient” Microarrays: Gene-Expression Portrays Biology and Potential Resistance Pathways of Major Lung Cancer Subtypes and Normal Tissue. Konstantinos Kerkentzes, et al. Front Oncol. 2014;4:251. PMC4178426, F9
Pathway figure: Vascular smooth muscle contraction pathway
